UQCR10: pathway-derived functional interactions
Reactome functional interaction network. Organism: Homo sapiens.

- UQCR10 acts on [catalysis] CYCS.
- UQCR10 is acted on by [activation] BCS1L, LETM1, TTC19.
- UQCR10 is functionally linked, without direction, to [same complex, shared input] CYC1, MT-CYB, UQCR11, UQCRB, UQCRC1, UQCRC2, UQCRFS1, UQCRH, UQCRQ.